Organism: Escherichia coli K-12 MG1655
Location: Cell inner membrane; Multi-pass membrane protein
General function: Involved in lipopolysaccharide biosynthetic process
Specific function: May link the O-antigen tetrasaccharide units into long chains, giving rise to typical smooth LPS

Reactions
(O16 antigen)x2 undecaprenyl diphosphate + O16 antigen undecaprenyl diphosphate => Hydrogen ion + (O16 antigen)x3 undecaprenyl diphosphate + Undecaprenyl diphosphate
(O16 antigen)x3 undecaprenyl diphosphate + O16 antigen undecaprenyl diphosphate => Hydrogen ion + (O16 antigen)x4 undecaprenyl diphosphate + Undecaprenyl diphosphate
2 O16 antigen undecaprenyl diphosphate => Hydrogen ion + (O16 antigen)x2 undecaprenyl diphosphate + Undecaprenyl diphosphate

Metabolites
Hydrogen ion; O16 antigen undecaprenyl diphosphate; Undecaprenyl diphosphate

References
PMID 9278503, PMID 15919996, PMID 16738553, PMID 9097040, PMID 7517391, PMID 7517390

Protein: O-antigen polymerase (rfc, b2035, UniProt P37748)